EC 1.1.1.62: 17beta-estradiol 17-dehydrogenase (BRENDA) (part 4 of 9)
Reaction: 17beta-estradiol + NAD(P)+ = estrone + NAD(P)H + H+

Kristan, K.; Stojan, J.; Moeller, G.; Adamski, J.; Rizner, T.L. Coenzyme specificity in fungal 17beta-hydroxysteroid dehydrogenase (2005), Mol. Cell. Endocrinol., 241, 80-87.
Organisms: Curvularia lunata
Reaction and mechanism: 17beta-estradiol + NAD(P)+ = estrone + NAD(P)H + H+ (cofactor binding residues are Tyr49, Thr202, Ala50, and Asn51, Theorell-Chance reaction mechanism)
Natural substrates and products: 4-estrene-3,17-dione + NADPH <=> 4-estrene-17beta-ol-3-one + NADP+; estrone + NADPH <=> 17beta-estradiol + NADP+
Cofactors: cofactor binding mechanism and specificity involving residues Tyr49, Thr202, Ala50, and Asn51, overview; NAD+ (mutant Y49D, not the wild-type enzyme); NADP+ (dependent on); NADPH (dependent on)
KM: kinetics of wild-type and mutant enzymes, Theorell-Chance reaction mechanism
Variants: A50R (site-directed mutagenesis, the mutant shows increased rates of NADPH dissociation and thus enhanced substrate oxidation with NADP+ compared to the wild-type enzyme); N51R (site-directed mutagenesis, the mutant shows increased rates of NADP+ dissociation and thus enhanced substrate reduction with NADPH compared to the wild-type enzyme); T202I (site-directed mutagenesis, inactive mutant due to cofactor binding deficiency); T202V (site-directed mutagenesis, inactive mutant due to cofactor binding deficiency); Y49D (site-directed mutagenesis, the mutant shows altered cofactor specificity preferring NAD+, resembling to the the cD1d subfamily of the short-chain dehydrogenase/reductase superfamily)
pH optimum: 8 (assay at)
Temperature optimum: 25 °C (assay at)
Cloning: expression of GST-tagged wild-type and mutant enzymes in Escherichia coli strain JM107
Purification: recombinant GST-tagged wild-type and mutant enzymes from Escherichia coli strain JM107 by glutathione affinity chromatography
Names used: 17beta-HSD; 17beta-hydroxysteroid dehydrogenase; the enzyme belongs to the cP1 subfamily of the short-chain dehydrogenase/reductase superfamily

Brozic, P.; Golob, B.; Gomboc, N.; Rizner, T.L.; Gobec, S. Cinnamic acids as new inhibitors of 17beta-hydroxysteroid dehydrogenase type 5 (AKR1C3) (2006), Mol. Cell. Endocrinol., 248, 233-235.
Organisms: Homo sapiens
Natural substrates and products: estrone + NADPH -> 17beta-estradiol + NADP+ (convertion of the weak androgen estrone into the potent estrogen 17beta-estradiol)
Substrates and products: 9,10-phenanthrenequinone + NADPH -> ?; estrone + NADPH -> 17beta-estradiol + NADP+
Cofactors: NADPH
Inhibitors (-): 2-methylcinnamic acid (IC50: 0.0064 mM); 3,4,5-trimethoxycinnamic acid (IC50: 0.049 mM); 3-coumaric acid (34% inhibition at 0.05 mM); 3-cyclohexylpropanoic acid (weak inhibition, IC50: 0.1 mM, above); 3-trifluoromethylcinnamic acid (IC50: 0.043 mM); caffeic acid (18% inhibition at 0.05 mM); Cinnamic acid (IC50: 0.050 mM); coumarin-3-carboxylic acid (30% inhibition at 0.05 mM)
IC50: 0.0064 mM for 2-methylcinnamic acid (IC50: 0.0064 mM); 0.043 mM for 3-trifluoromethylcinnamic acid (IC50: 0.043 mM); 0.049 mM for 3,4,5-trimethoxycinnamic acid (IC50: 0.049 mM); 0.05 mM for Cinnamic acid (IC50: 0.050 mM); 0.1 mM for 3-cyclohexylpropanoic acid (weak inhibition, IC50: 0.1 mM, above)
pH optimum: 6.5 (assay at)
Cloning: expression of AKR1C3 in Eschericha coli
Names used: 17beta-HSD type 5; 17beta-hydroxysteroid dehydrogenase type 5; AKR1C3; the enzyme belongs to the aldo-keto reductase family

Moeller, G.; Adamski, J. Multifunctionality of human 17beta-hydroxysteroid dehydrogenases (2006), Mol. Cell. Endocrinol., 248, 47-55.
Organisms: Homo sapiens
Protein: isozymes 17beta-HSD4 and 17beta-HSD1
Natural substrates and products: 17beta-estradiol + NADP+ -> estrone + NADPH; estrone + NADPH -> 17beta-estradiol + NADP+ (isozyme 17beta-HSD1)
Substrates and products: 17beta-estradiol + NADP+ -> estrone + NADPH (isozyme 17beta-HSD4); human 17beta-hydroxysteroid dehydrogenases are multifunctional enzymes, isozyme 17beta-HSD4 also performs beta-oxidation of branched fatty acids, like pristanic acid, and in bile acid synthesis, e.g. of di- and trihydroxycholestanoic acids, overview
Cofactors: NADP+; NADPH
Localisation: cytosol (isozyme 17beta-HSD1); peroxisome (isozyme 17beta-HSD4)
Source tissue: liver (isozyme 17beta-HSD4); ovary (isozyme 17beta-HSD1); placenta (isozyme 17beta-HSD1)
Names used: 17beta-HSD1; 17beta-HSD4; 17beta-hydroxysteroid dehydrogenase

Lukacik, P.; Kavanagh, K.L.; Oppermann, U. Structure and function of human 17beta-hydroxysteroid dehydrogenases (2006), Mol. Cell. Endocrinol., 248, 61-71.
Organisms: Homo sapiens
Protein: several isozymes, encoded by different genes
Reaction and mechanism: 17beta-estradiol + NAD(P)+ = estrone + NAD(P)H + H+ (active site structure of isozymes 17beta-HSD1 and 17beta-HSD14)
Natural substrates and products: estrone + NADPH <=> 17beta-estradiol + NADP+ (the reversible reaction constitutes an important pre-receptor control mechanism for nuclear receptor ligands, since the conversion switches between the 17beta-hydroxy receptor ligands and their inactive 17-oxo metabolites); estronesulfate + NADPH <=> 17beta-estradiolsulfate + NADP+; the isozymes constitute by showing different properties a complex system ensuring cell-specific adaptation and regulation of sex steroid hormone levels, isozyme 17beta-HSD1 is the major determinant of peripheral and gonadal estradiol synthesis
Substrates and products: estrone + NADPH <=> 17beta-estradiol + NADP+ (substrate of e.g. isozyme 17beta-HSD3, 17beta-HSD8, and 17beta-HSD14); 17beta-HSD isozymes differ in their expression pattern, nucleotide cofactor preferences, steroid substrate specificity, and subcellular localization, detailed overview, substrate are androgens, estrogens, cholesterol, progestins, and eicosanoids, isozyme 17beta-HSD3 also shows 3beta-hydroxysteroid dehydrogenase, EC 1.1.1.51, isozyme 17beta-HSD8 also shows, to a lessser extent, NAD+-dependent testosterone oxidation to androstenedione, EC 1.1.1.63
Cofactors: NADP+; NADPH
Localisation: endoplasmic reticulum (isozymes 17beta-HSD2, 17beta-HSD3, and 17beta-HSD7); mitochondrion (isozyme 17beta-HSD10); soluble (isozyme 17beta-HSD14, 17beta-HSD5, and 17beta-HSD1)
Source tissue: gonad; liver (17beta-HSD8); ovary (17beta-HSD8 in cumulus cells, not in granulosa and luteal cells, vice versa for isozymes 17beta-HSD1 and 17beta-HSD7)
Crystal structure: 17beta-HSD14 in ternary complex with NADP+ and estradiol, modelling
Cloning: chromosomal localizations of isozymes, DNA and amino acid sequence determination and analysis of isozymes 17beta-HSD1, 17beta-HSD3, 17beta-HSD4, overview
Application: drug development (several 17beta-HSD isozymes are targets for drug development with importance in cancer, metabolic diseases, neurodegeneration and possibly immunity)
Names used: 17beta-HSD; 17beta-hydroxysteroid dehydrogenase; 17beta-HSDs belong to the aldo-keto reductase family or the short-chain dehydrogenase family, overview

Aizawa, K.; Iemitsu, M.; Maeda, S.; Jesmin, S.; Otsuki, T.; Mowa, C.N.; Miyauchi, T.; Mesaki, N. Expression of steroidogenic enzymes and synthesis of sex steroid hormones from DHEA in skeletal muscle of rats (2007), Am. J. Physiol., 292, E577-E584.
Organisms: Rattus norvegicus
Protein: ten 10-week-old Sprague-Dawley
Source tissue: muscle fibre (cultured muscle cell); skeletal muscle
Names used: 17beta-HSD; 3beta-HSD

Laplante, Y.; Cadot, C.; Fournier, M.A.; Poirier, D. Estradiol and estrone C-16 derivatives as inhibitors of type 1 17beta-hydroxysteroid dehydrogenase: blocking of ER+ breast cancer cell proliferation induced by estrone (2008), Bioorg. Med. Chem., 16, 1849-1860.
Organisms: Homo sapiens
Protein: HSD17B1 (P14061)
Substrates and products: estrone + NAD(P)H + H+ -> estradiol-17beta + NAD(P)+
Inhibitors (-): 3-(17beta-hydroxy-3-methoxy-estra-1,3,5(10)-trien-16beta-ylmethyl)-benzamide (0.01 mM, 90% inhibition, substrate: estrone); 3-(17beta-hydroxy-estra-1,3,5(10)-trien-16beta-ylmethyl)-benzamide (0.01 mM, 79% inhibition, substrate: estrone); 3-(3,17beta-dihydroxy-2-methoxy-estra-1,3,5(10)-trien-16beta-ylmethyl)-benzamide (0.01 mM, 81% inhibition, substrate: estrone); 3-(3,17beta-dihydroxy-estra-1,3,5(10)-trien-16beta-ylmethyl)-benzamide (0.001 mM, 94% inhibition, substrate: estrone); 3-(3-hydroxy-17-oxo-estra-1,3,5(10)-trien-16beta-ylmethyl)-benzamide (0.001 mM, 88% inhibition, substrate: estrone); 3-(3-methoxy-17-oxo-estra-1,3,5(10)-trien-16beta-ylmethyl)-benzamide (0.01 mM, 76% inhibition, substrate: estrone); 4-(17beta-hydroxy-3-methoxy-estra-1,3,5(10)-trien-16beta-ylmethyl)-benzamide (0.01 mM, 38% inhibition, substrate: estrone); 4-(3,17beta-dihydroxy-estra-1,3,5(10)-trien-16beta-ylmethyl)-benzamide (0.01 mM, 74% inhibition, substrate: estrone); 4-(3-Hydroxy-17-oxo-estra-1,3,5(10)-trien-16beta-ylmethyl)-benzamide (0.01 mM, 76% inhibition, substrate: estrone); 4-(3-methoxy-17-oxo-estra-1,3,5(10)-trien-16beta-ylmethyl)-benzamide (0.01 mM, 56% inhibition, substrate: estrone); estrone (0.001 mM, 85% inhibition); N-butyl-N-methyl-11-[16beta-(3-carbamoylbenzyl)-3,17-dihydroxy-estra-1,3,5(10)-trien-7alpha-yl]-undecanamide (0.01 mM, 61% inhibition, substrate: estrone)
IC50: 0.000044 mM for 3-(3,17beta-dihydroxy-estra-1,3,5(10)-trien-16beta-ylmethyl)-benzamide; 0.000171 mM for 3-(3-hydroxy-17-oxo-estra-1,3,5(10)-trien-16beta-ylmethyl)-benzamide; 0.000218 mM for estrone
Source tissue: T-47D cell
Names used: 17beta-HSD1; 17beta-hydroxysteroid dehydrogenase type 1

Allan, G.M.; Vicker, N.; Lawrence, H.R.; Tutill, H.J.; Day, J.M.; Huchet, M.; Ferrandis, E.; Reed, M.J.; Purohit, A.; Potter, B.V. Novel inhibitors of 17beta-hydroxysteroid dehydrogenase type 1: templates for design (2008), Bioorg. Med. Chem., 16, 4438-4456.
Organisms: Homo sapiens
Protein: HSD17B1 (P14061)
Substrates and products: estradiol-17beta + NAD(P)+ -> estrone + NAD(P)H + H+ (7beta-HSD type 2); estradiol-17beta + NADP+ -> estrone + NADPH + H+; estrone + NAD(P)H + H+ -> estradiol-17beta + NAD(P)+ (7beta-HSD type 1)
Cofactors: NADPH (preferentially reductive activity using NADPH as cofactor)
Inhibitors (-): 1-(3'-ethyl-4'-hydroxy-biphenyl-4-yl)-ethanone (37°C, 0.01 mM, 51% inhibition, substrate: estradiol-17beta, 7beta-HSD type 2); 1-(3'-ethyl-4'-hydroxy-biphenyl-4-yl)-ethanone (37°C, 0.01 mM, 73% inhibition, substrate: estrone, 7beta-HSD type 1); 1-(3'-ethyl-4'-hydroxy-biphenyl-4-yl)-ethanone (73% inhibition at 0.001 mM); 1-(3-ethyl-4'-hydroxy-biphenyl-4-yl)-ethanone (37°C, 0.01 mM, 71% inhibition, substrate: estrone, 7beta-HSD type 1); 1-(3-ethyl-4'-hydroxy-biphenyl-4-yl)-ethanone (71% inhibition at 0.001 mM); 1-(4'-hydroxy-2'-methyl-biphenyl-4-yl)-ethanone (89% inhibition at 0.001 mM); 1-(4'-hydroxy-2'_methyl-biphenyl-4-yl)-ethanone (37°C, 0.01 mM, 89% inhibition, substrate: estrone, 7beta-HSD type 1); 1-(4'-hydroxy-biphenyl-4-yl)-ethanone (37°C, 01 mM, 97% inhibition, substrate: estrone, 7beta-HSD type 1; 97% inhibition at 0.001 mM); 1-(6-hydroxy-9H-fluoren-2-yl)-ethanone (37°C, 0.01 mM, 86% inhibition, substrate: estrone, 7beta-HSD type 1; 86% inhibition at 0.001 mM); 2-[(16beta)-2-ethyl-3-hydroxy-17-oxoestra-1(10),2,4-trien-16-yl]-N-(pyridin-3-ylmethyl)acetamide; 2-[5-(3-ethyl-4-hydroxyphenyl)-1-oxo-indan-2-yl]-N-pyridin-3-ylmethyl-acetamide (37°C, 0.001 mM, 39% inhibition, substrate: estrone, 7beta-HSD type 1; 39% inhibition at 0.001 mM); 4-(3'-ethyl-4'-hydroxy-3-methyl-biphenyl)-4-oxo-N-pyridin-3-ylethyl-butyramide (15% inhibition at 0.001 mM); 4-(3'-ethyl-4'-hydroxy-3-methyl-biphenyl)-4-oxo-N-pyridin-3-ylmethyl-butyramide (21% inhibition at 0.001 mM; 37°C, 0.001 mM, 21% inhibition, substrate: estrone,7beta-HSD type 1); 4-(3'-ethyl-4'-hydroxy-biphenyl)-2,2-dimethyl-4-oxo-N-pyridin-3-ylethyl-butyramide (15% inhibition at 0.001 mM; 37°C, 0.001 mM, 15% inhibition, substrate: estrone, 7beta-HSD type 1); 4-(3'-ethyl-4'-hydroxy-biphenyl)-2,2-dimethyl-4-oxo-N-pyridin-3-ylmethyl-butyramide (38% inhibition at 0.001 mM); 4-(3'-ethyl-4'-hydroxy-biphenyl)-4-oxo-N-(2-hydroxyethyl)-butyramide (23% inhibition at 0.001 mM; 37°C, 0.001 mM, 23% inhibition, substrate: estrone, 7beta-HSD type 1); 4-(3'-ethyl-4'-hydroxy-biphenyl)-4-oxo-N-pyridin-3-ylethyl-butyramide (17% inhibition at 0.001 mM; 37°C, 0.001 mM, 17% inhibition, substrate: estrone, 7beta-HSD type 1); 4-(3'-ethyl-4'-hydroxy-biphenyl)-4-oxo-N-pyridin-3-ylmethyl-butyramide (24% inhibition at 0.001 mM; 37°C, 0.001 mM, 24% inhibition, substrate: estrone, 7beta-HSD type 1; 37°C, 0.01 mM, 12% inhibition, substrate: estradiol-17beta, 7beta-HSD type 2); 4-(3'-ethyl-4'-methoxy-biphenyl)-2,2-dimethyl-4-oxo-N-pyridin-3-ylmethyl-butyramide (17% inhibition at 0.001 mM; 37°C, 0.001 mM, 17% inhibition, substrate: estrone, 7beta-HSD type 1); 4-(3-ethyl-4-hydroxy-3-methyl-biphenyl)-4-oxo-N-pyridin-3-ylethyl-butyramide (37°C, 0.001 mM, 15% inhibition, substrate: estrone, 7beta-HSD type 1); 4-(3-ethyl-4-hydroxy-biphenyl)-2,2-dimethyl-4-oxo-N-pyridin-3-ylmethyl-butyramide (37°C, 0.001 mM, 38% inhibition, substrate: estrone, 7beta-HSD type 1); 5-(3-ethyl-4-hydroxyphenyl)-indan-1-one (37°C, 0.01 mM, 48% inhibition, substrate: estradiol-17beta, 7beta-HSD type 2; 37°C, 0.01 mM, 86% inhibition, substrate: estrone, 7beta-HSD type 1; 86% inhibition at 0.001 mM); 5-(3-fluoro-4-hydroxyphenyl)-indan-1-one (37°C, 0.01 mM, 24% inhibition, substrate: estradiol-17beta, 7beta-HSD type 2; 37°C, 0.01 mM, 75% inhibition, substrate: estrone, 7beta-HSD type 1; 75% inhibition at 0.001 mM); 5-(3-fluoro-4-methoxyphenyl)-indan-1-one (37°C, 0.01 mM, 56% inhibition, substrate: estrone, 7beta-HSD type 1; 56% inhibition at 0.001 mM); 5-(4-hydroxyphenyl)-indan-1-one (37°C, 0.01 mM, 17% inhibition, substrate: estradiol-17beta, 7beta-HSD type 2; 37°C, 0.01 mM, 81% inhibition, substrate: estrone, 7beta-HSD type 1; 81% inhibition at 0.001 mM); 6-(3-ethyl-4-hydroxyphenyl)-3,4-dihydro-2H-naphthalen-1-one (37°C, 0.01 mM, 51% inhibition, substrate: estrone, 7beta-HSD type 1; 51% inhibition at 0.001 mM); 6-(3-ethyl-4-methoxyphenyl)-3,4-dihydro-2H-naphthalen-1-one (37°C, 0.01 mM, 71% inhibition, substrate: estrone, 7beta-HSD type 1; 71% inhibition at 0.001 mM)
Inhibitors (-): 6-(4-hydroxy-phenyl)-3,4-dihydro-2H-naphthalen-1-one (37°C, 0.01 mM, 89% inhibition, substrate: estrone, 7beta-HSD type 1; 89% inhibition at 0.001 mM); not inhibited by 1-(4'-methoxy-biphenyl-4-yl)-ethanone, 1-(4-benzo[1,3]dioxol-5-yl-phenyl)-ethanone, 1-(3'-ethyl-4'-methoxy-biphenyl-4-yl)-ethanone, 1-(4'-methoxy-2'-methyl-biphenyl-4-yl)-ethanone, 1-(4'-methoxy-2-methyl-biphenyl-4-yl)-ethanone, 1-(4'-hydroxy-2-methyl-biphenyl-4-yl)-ethanone, 1-(7-methoxy-9H-fluoren-2-yl)-ethanone, 5-(4-methoxyphenyl)-indan-1-one, 5-(3-ethyl-4-methoxyphenyl)-indan-1-one, 2,3-dihydro-5-phenylinden-1-one, 6-(4-methoxy-phenyl)-3,4-dihydro-2H-naphthalen-1-one, 4-(3'-ethyl-4'-hydroxy-biphenyl)-4-oxo-N-pyridin-2-ylmethyl-butyramide, 2-[5-(3-ethyl-4-hydroxyphenyl)-1-oxo-indan-2-yl]-N-pyridin-2-ylmethyl-acetamide, and 2-[5-(3-ethyl-4-hydroxyphenyl)-1-oxo-indan-2-yl]-N-(5-methyl-pyrazin-2-ylmethyl)-acetamide
IC50: 0.0017 mM for 5-(4-hydroxyphenyl)-indan-1-one; 0.0018 mM for 4-(3-ethyl-4-hydroxy-biphenyl)-2,2-dimethyl-4-oxo-N-pyridin-3-ylmethyl-butyramide; 0.0018 mM for 4-(3'-ethyl-4'-hydroxy-biphenyl)-2,2-dimethyl-4-oxo-N-pyridin-3-ylmethyl-butyramide; 0.002 mM for 5-(3-ethyl-4-hydroxyphenyl)-indan-1-one; 0.0029 mM for 5-(3-fluoro-4-hydroxyphenyl)-indan-1-one; 0.0037 mM for 1-(4'-hydroxy-biphenyl-4-yl)-ethanone; 0.0037 mM for 4-(3'-ethyl-4'-hydroxy-biphenyl)-4-oxo-N-pyridin-3-ylmethyl-butyramide; 0.0037 mM for 1-(4'-hydroxy-2'_methyl-biphenyl-4-yl)-ethanone; 0.0037 mM for 1-(4'-hydroxy-2'-methyl-biphenyl-4-yl)-ethanone; 0.0047 mM for 2-[5-(3-ethyl-4-hydroxyphenyl)-1-oxo-indan-2-yl]-N-pyridin-3-ylmethyl-acetamide; 0.0048 mM for 1-(6-hydroxy-9H-fluoren-2-yl)-ethanone; 0.0054 mM for 1-(3'-ethyl-4'-hydroxy-biphenyl-4-yl)-ethanone; 0.0083 mM for 6-(3-ethyl-4-methoxyphenyl)-3,4-dihydro-2H-naphthalen-1-one; 0.0099 mM for 1-(3-ethyl-4'-hydroxy-biphenyl-4-yl)-ethanone; 0.0156 mM for 6-(4-hydroxy-phenyl)-3,4-dihydro-2H-naphthalen-1-one
Source tissue: breast cancer cell; T-47 cell (breast cancer cell, 7beta-HSD type 1); T-47D cell
Application: medicine (inhibitors of the enzyme have potential as treatments for hormone dependent breast cancer)
Names used: 17beta-HSD type 2; 17beta-HSD1; 17beta-hydroxysteroid dehydrogenase type 1; 17beta-hydroxysteroid dehydrogenase type 2; 7beta-HSD type 1

Bey, E.; Marchais-Oberwinkler, S.; Kruchten, P.; Frotscher, M.; Werth, R.; Oster, A.; Alguel, O.; Neugebauer, A.; Hartmann, R.W. Design, synthesis and biological evaluation of bis(hydroxyphenyl) azoles as potent and selective non-steroidal inhibitors of 17beta-hydroxysteroid dehydrogenase type 1 (17beta-HSD1) for the treatment of estrogen-dependent diseases (2008), Bioorg. Med. Chem., 16, 6423-6435.
Organisms: Homo sapiens
Protein: HSD17B1 (P14061)
Substrates and products: estradiol-17beta + NAD+ -> estrone + NADH + H+ (17beta-HSD2); estrone + NADH + H+ -> estradiol-17beta + NAD+ (17beta-HSD1)
Inhibitors (-): 3-[1-(4-hydroxyphenyl)-1H-1,2,3-triazol-4-yl]-phenol (17beta-HSD1; substrate: estradiol-17beta, 17beta-HSD2); 3-[3-(4-hydroxyphenyl)isoxazol-5-yl]-phenol (17beta-HSD1; substrate: estradiol-17beta, 17beta-HSD2); 3-[4-(4-hydroxyphenyl)-1,3-oxazol-2-yl]-phenol (17beta-HSD1); 3-[4-(4-hydroxyphenyl)-1,3-oxazol-2-yl]phenol (substrate: estradiol-17beta, 17beta-HSD2); 3-[4-(4-hydroxyphenyl)-1H-1,2,3-triazol-1-yl]-phenol (17beta-HSD1; substrate: estradiol-17beta, 17beta-HSD2); 3-[5-(4-hydroxyphenyl)-1,3-oxazol-2-yl]-phenol (substrate: estradiol-17beta, 17beta-HSD2, very good selectivity, high cell permeability and medium CaCo-2 permeability; very good selectivity, high cell permeability and medium CaCo-2 permeability, 17beta-HSD1)
IC50: 0.00025 mM for 3-[4-(4-hydroxyphenyl)-1,3-oxazol-2-yl]-phenol (substrate: estradiol-17beta, 17beta-HSD2); 0.00027 mM for 3-[3-(4-hydroxyphenyl)isoxazol-5-yl]-phenol (substrate: estradiol-17beta, 17beta-HSD2); 0.00031 mM for 3-[5-(4-hydroxyphenyl)-1,3-oxazol-2-yl]-phenol (substrate: estrone, 17beta-HSD1); 0.00084 mM for 3-[4-(4-hydroxyphenyl)-1H-1,2,3-triazol-1-yl]-phenol (substrate: estrone, 17beta-HSD1); 0.00132 mM for 3-[1-(4-hydroxyphenyl)-1H-1,2,3-triazol-4-yl]-phenol (substrate: estrone, 17beta-HSD1); 0.00161 mM for 3-[3-(4-hydroxyphenyl)isoxazol-5-yl]-phenol (substrate: estrone, 17beta-HSD1); 0.00185 mM for 3-[4-(4-hydroxyphenyl)-1,3-oxazol-2-yl]-phenol (substrate: estrone, 17beta-HSD1); 0.00728 mM for 3-[4-(4-hydroxyphenyl)-1H-1,2,3-triazol-1-yl]-phenol (substrate: estradiol-17beta, 17beta-HSD2); 0.00812 mM for 3-[1-(4-hydroxyphenyl)-1H-1,2,3-triazol-4-yl]-phenol (substrate: estradiol-17beta, 17beta-HSD2); 0.0175 mM for 3-[5-(4-hydroxyphenyl)-1,3-oxazol-2-yl]-phenol (substrate: estrone, 17beta-HSD2)
Localisation: cytosol (17beta-HSD1); microsome (17beta-HSD2)
Source tissue: placenta (17beta-HSD1); placenta (17beta-HSD2)
Application: medicine (17beta-HSD1 is an attractive target for the treatment of mammary tumours)
Names used: 17beta-HSD1; 17beta-HSD2

Liu, H.; Zheng, S.; Bellemare, V.; Pelletier, G.; Labrie, F.; Luu-The, V. Expression and localization of estrogenic type 12 17beta-hydroxysteroid dehydrogenase in the cynomolgus monkey (2007), BMC Biochem., 8, 2.
Organisms: Macaca fascicularis
Protein: HSD17B1 (Q4JK77)
Substrates and products: estrone + NAD(P)H + H+ -> estradiol-17beta + NAD(P)+
Source tissue: adrenal gland (high expression); cerebellum (high expression); cerebral cortex (moderate expression); heart (moderate expression); liver (moderate expression); mammary gland (moderate expression. Strong labeling expression is observed in epithelial cells and stromal cells); muscle (moderate expression); myometrium (moderate expression); ovary (moderate expression); pancreas (moderate expression); prostate gland (moderate expression); skin (moderate expression); spleen (high expression); testis (moderate expression); uterine endometrium (moderate expression, epithelial cells and stromal cells)
Cloning: HEK-293 cells stably expressing Macaca fascicularis type 12 17beta-HSD
Names used: mf17beta-HSD12; type 12 17beta-HSD

Brozic, P.; Lanisnik Risner, T.; Gobec, S. Inhibitors of 17beta-hydroxysteroid dehydrogenase type 1 (2008), Curr. Med. Chem., 15, 137-150.
Organisms: Homo sapiens
Protein: HSD17B1 (P14061)
Substrates and products: dehydroepiandrosterone + NADPH + H+ -> 5-androstene-3beta,17beta-diol + NADP+; dihydrotestosterone + NADPH + H+ -> 5alpha-androstane-3beta,17beta-diol + NADP+; estrone + NADPH + H+ -> estradiol + NADP+
Inhibitors (-): (15beta)-15-(4-morpholin-4-yl-4-oxobutyl)-17-oxoestra-1(10),2,4-trien-3-yl sulfamate (0.0001 mM, 10% inhibition); (16alpha)-2-chloro-16-fluoro-3-hydroxyestra-1(10),2,4-trien-17-one; (16alpha)-3-hydroxy-17-oxoestra-1(10),2,4-triene-16-carbonitrile; (16beta)-16-(ethoxymethyl)-3-hydroxyestra-1(10),2,4-trien-17-one; (16beta)-2-chloro-16-fluoro-3-hydroxyestra-1(10),2,4-trien-17-one; (16beta)-3-hydroxy-16-methyl-17-oxoestra-1(10),2,4-triene-16-carbonitrile; (16beta)-3-hydroxy-17-oxoestra-1(10),2,4-triene-16-carbonitrile; (16Z)-3-hydroxy-16-(2,2,2-trifluoro-1-hydroxyethylidene)estra-1(10),2,4-trien-17-one; (16Z)-3-hydroxy-16-(hydroxymethylidene)estra-1(10),2,4-trien-17-one; (17beta)-3,17-dihydroxy-N-(pyridin-3-ylmethyl)estra-1(10),2,4-triene-16-carboxamide; (17E)-3-hydroxyestra-1(10),2,4-trien-17-one oxime; (17Z)-3-hydroxyestra-1(10),2,4-triene-16,17-dione dioxime; (2R,4aS,4bR,10bS,12aS)-9-chloro-2-fluoro-8-hydroxy-12a-methyl-3,4,4a,4b,5,6,10b,11,12,12a-decahydrochrysen-1(2H)-one; (2S,4aS,4bR,10bS,12aS)-9-chloro-2-fluoro-8-hydroxy-12a-methyl-3,4,4a,4b,5,6,10b,11,12,12a-decahydrochrysen-1(2H)-one; (3alpha,7alpha,17beta)-17-ethynyl-7-methylestr-5(10)-ene-3,17-diol; (3beta,7alpha,17beta)-17-ethynyl-7-methylestr-5(10)-ene-3,17-diol; (4aS,4bR,10bS,12aS)-8-hydroxy-12a-methyl-9-(2-phenylethyl)-3,4,4a,4b,5,6,10b,11,12,12a-decahydrochrysen-1(2H)-one; (4aS,4bR,10bS,12aS)-8-hydroxy-12a-methyl-9-prop-2-en-1-yl-3,4,4a,4b,5,6,10b,11,12,12a-decahydrochrysen-1(2H)-one; (4aS,4bR,10bS,12aS)-8-hydroxy-9-iodo-12a-methyl-3,4,4a,4b,5,6,10b,11,12,12a-decahydrochrysen-1(2H)-one; (4aS,4bR,10bS,12aS)-8-hydroxy-9-methoxy-12a-methyl-3,4,4a,4b,5,6,10b,11,12,12a-decahydrochrysen-1(2H)-one; (4aS,4bR,10bS,12aS)-9-bromo-8-hydroxy-12a-methyl-3,4,4a,4b,5,6,10b,11,12,12a-decahydrochrysen-1(2H)-one; (4aS,4bR,10bS,12aS)-9-chloro-8-hydroxy-12a-methyl-3,4,4a,4b,5,6,10b,11,12,12a-decahydrochrysen-1(2H)-one; (6aS)-2-(benzyloxy)-6a-methyl-9-[(2E)-4-morpholin-4-yl-4-oxobut-2-en-1-yl]-5,6,6a,10,10a,10b,11,12-octahydro-4bH-naphtho[2',1':4,5]indeno[2,1-d]isoxazole (0.0001 mM, 21% inhibition); (6aS)-2-hydroxy-6a,8-dimethyl-5,6,6a,7,8,10,10a,10b,11,12-decahydronaphtho[2',1':4,5]indeno[1,2-c]pyrazol-9(4bH)-one (0.01 mM, 32% inhibition); (6aS)-2-hydroxy-6a-methyl-5,6,6a,7,8,10,10a,10b,11,12-decahydronaphtho[2',1':4,5]indeno[1,2-c]pyrazol-9(4bH)-one (0.01 mM, 86% inhibition); (6aS)-2-hydroxy-6a-methyl-N-(2-pyridin-3-ylethyl)-4b,5,6,6a,8,10,10a,10b,11,12-decahydronaphtho[2',1':4,5]indeno[1,2-c]pyrazole-9-carboxamide; (6aS)-2-hydroxy-6a-methyl-N-(pyridin-2-ylmethyl)-4b,5,6,6a,8,10,10a,10b,11,12-decahydronaphtho[2',1':4,5]indeno[1,2-c]pyrazole-9-carboxamide; (6aS)-2-hydroxy-6a-methyl-N-(pyridin-3-ylmethyl)-4b,5,6,6a,8,10,10a,10b,11,12-decahydronaphtho[2',1':4,5]indeno[1,2-c]pyrazole-9-carboxamide; (6aS)-3-ethyl-2-hydroxy-6a-methyl-N-(2-pyridin-3-ylethyl)-4b,5,6,6a,8,10,10a,10b,11,12-decahydronaphtho[2',1':4,5]indeno[1,2-c]pyrazole-9-carboxamide; (6aS)-6a-methyl-4b,5,6,6a,8,10,10a,10b,11,12-decahydronaphtho[2',1':4,5]indeno[1,2-c]pyrazol-2-ol; (6aS)-6a-methyl-9-(4-morpholin-4-yl-4-oxobutyl)-4b,5,6,6a,7,10,10a,10b,11,12-decahydronaphtho[2',1':4,5]indeno[1,2-c]pyrazol-2-ol (0.0001 mM, 53% inhibition); (6aS)-6a-methyl-9-(trifluoromethyl)-4b,6,6a,7,9a,10,10a,10b,11,12-decahydronaphtho[2',1':4,5]indeno[1,2-c]pyrazole-2,6b(5H)-diol; (6aS)-8-(2-methoxyethyl)-6a-methyl-4b,5,6,6a,8,10,10a,10b,11,12-decahydronaphtho[2',1':4,5]indeno[1,2-c]pyrazol-2-ol; (6aS)-9-(hydroxymethyl)-6a-methyl-4b,5,6,6a,8,10,10a,10b,11,12-decahydronaphtho[2',1':4,5]indeno[1,2-c]pyrazol-2-ol; (6beta,17beta)-6-(hexylsulfanyl)estra-1(10),2,4-triene-3,17-diol; (6Z,17E)-3-hydroxyestra-1(10),2,4-triene-6,17-dione dioxime; (7alpha,17beta)-17-ethynyl-17-hydroxy-7-methylestr-4-en-3-one; 13-oxo-4-(phenylsulfanyl)-1,2,7,8,9,10,11,13-octahydro[1]benzothieno[2',3':4,5]pyrimido[1,2-a]azepine-3-carbaldehyde (0.001 mM, 80% inhibition); 13-oxo-4-(propylsulfanyl)-1,2,7,8,9,10,11,13-octahydro[1]benzothieno[2',3':4,5]pyrimido[1,2-a]azepine-3-carbaldehyde (0.001 mM, 74% inhibition)
Inhibitors (-): 16-cyano-17-oxoestra-1(10),2,4-trien-3-yl sulfamate; 16-cyano-2-methoxy-17-oxoestra-1(10),2,4-trien-3-yl sulfamate; 2,2'-diimino-7,7'-dimethyl-5,5'-bis(1-methylethyl)-2H,2'H-8,8'-binaphtho[1,8-bc]furan-3,3',4,4'-tetrol; 2-chloro-3-hydroxyestra-1(10),2,4-trien-17-one; 2-ethyl-17-oxo-16-[2-oxo-2-[(pyridin-3-ylmethyl)amino]ethyl]estra-1(10),2,4-trien-3-yl sulfamate; 2-[2-ethyl-3-hydroxy-17-oxoestra-1(10),2,4-trien-16-yl]-N-(pyridin-2-ylmethyl)acetamide; 2-[2-ethyl-3-hydroxy-17-oxoestra-1(10),2,4-trien-16-yl]-N-(pyridin-3-ylmethyl)acetamide; 2-[3-hydroxy-17-oxoestra-1(10),2,4-trien-16-yl]-N-(2-pyridin-2-ylethyl)acetamide (0.01 mM, 58% inhibition); 2-[3-hydroxy-17-oxoestra-1(10),2,4-trien-16-yl]-N-(pyridin-2-ylmethyl)acetamide (0.01 mM, 82% inhibition); 2-[3-hydroxy-17-oxoestra-1(10),2,4-trien-16-yl]-N-(pyridin-3-ylmethyl)acetamide; 3,3',4,4'-tetrahydroxy-7,7'-dimethyl-5,5'-bis(1-methylethyl)-2H,2'H-8,8'-binaphtho[1,8-bc]furan-2,2'-dione; 3-(hydroxymethyl)-4-(phenylsulfanyl)-2,7,8,9,10,11-hexahydro[1]benzothieno[2',3':4,5]pyrimido[1,2-a]azepin-13(1H)-one (0.001 mM, 52% inhibition); 3-benzyl-2-(2-bromo-3,4,5-trimethoxyphenyl)-8-hydroxy[1]benzothieno[2,3-d]pyrimidin-4(3H)-one (0.001 mM, 95% inhibition); 3-benzyl-8-hydroxy-2-(3,4,5-trimethoxyphenyl)[1]benzothieno[2,3-d]pyrimidin-4(3H)-one (0.001 mM, 99% inhibition); 3-butyl-8-hydroxy-2-(3,4,5-trimethoxybenzyl)[1]benzothieno[2,3-d]pyrimidin-4(3H)-one (0.001 mM,k 95% inhibition); 3-hydroxy-17-oxoestra-1(10),2,4-triene-16-carboxylic acid; 3-hydroxy-17-oxoestra-1(10),2,4-triene-2-carbonitrile; 3-hydroxy-2-methoxy-17-oxoestra-1(10),2,4-triene-16-carbonitrile (0.01 mM, 35% inhibition); 3-hydroxyestra-1(10),2,4-triene-16,17-dione 16-oxime; 3-[(5-bromofuran-2-yl)methyl]-8-hydroxy-2-(3,4,5-trimethoxybenzyl)[1]benzothieno[2,3-d]pyrimidin-4(3H)-one (0.001 mM, 95% inhibition); 3-[(6aS)-2-hydroxy-6a-methyl-4b,6,6a,10,10a,10b,11,12-octahydronaphtho[2',1':4,5]indeno[1,2-c]pyrazol-8(5H)-yl]propanenitrile; 4-[(15beta)-3-hydroxy-17-oxo-2-propylestra-1(10),2,4-trien-15-yl]-N-[2-(7-methyl-1H-indol-2-yl)ethyl]butanamide (0.0001 mM, 69% inhibition); 5'-O-[9-[(16b,17b)-3,17-dihydroxyestra-1(10),2,4-trien-16-yl]nonanoyl]adenosine; 5-bromo-3-(2-methylpropyl)-2-(3,4,5-trimethoxyphenyl)-6,7-dihydro[1]benzothieno[2,3-d]pyrimidine-4,8(3H,5H)-dione (0.001 mM, 54% inhibition); 8-hydroxy-3-(2-methylprop-1-en-1-yl)-2-(3,4,5-trimethoxyphenyl)[1]benzothieno[2,3-d]pyrimidin-4(3H)-one (0.001 mM, 97% inhibition); ethyl (2Z)-hydroxy[(16Z)-3-hydroxy-17-oxoestra-1(10),2,4-trien-16-ylidene]ethanoate; ethyl [(6aS)-2-hydroxy-6a-methyl-4b,5,6,6a,8,10,10a,10b,11,12-decahydronaphtho[2',1':4,5]indeno[1,2-c]pyrazol-9-yl]acetate; methyl 3-hydroxy-17-oxoestra-1(10),2,4-triene-16-carboxylate (0.01 mM, 69% inhibition); methyl [(6aS)-2-hydroxy-6a-methyl-4b,6,6a,10,10a,10b,11,12-octahydronaphtho[2',1':4,5]indeno[1,2-c]pyrazol-8(5H)-yl]acetate; N-butyl-6-[[(6beta,17beta)-17-hydroxyestra-1(10),2,4-trien-6-yl]sulfanyl]-N-methylhexanamide; N-butyl-6-[[(6beta,17beta)-3,17-dihydroxyestra-1(10),2,4-trien-6-yl]sulfanyl]-N-methylhexanamide; N-butyl-7-[(6beta,17beta)-3,17-dihydroxyestra-1(10),2,4-trien-6-yl]-N-methylheptanamide
Ki: 0.0041 mM for (6aS)-6a-methyl-4b,5,6,6a,8,10,10a,10b,11,12-decahydronaphtho[2',1':4,5]indeno[1,2-c]pyrazol-2-ol
IC50: 0.00000362 mM for 2-[2-ethyl-3-hydroxy-17-oxoestra-1(10),2,4-trien-16-yl]-N-(pyridin-2-ylmethyl)acetamide; 0.000005 mM for 3-benzyl-8-hydroxy-2-(3,4,5-trimethoxyphenyl)[1]benzothieno[2,3-d]pyrimidin-4(3H)-one; 0.000015 mM for (4aS,4bR,10bS,12aS)-8-hydroxy-12a-methyl-9-(2-phenylethyl)-3,4,4a,4b,5,6,10b,11,12,12a-decahydrochrysen-1(2H)-one; 0.000024 mM for (4aS,4bR,10bS,12aS)-8-hydroxy-12a-methyl-9-prop-2-en-1-yl-3,4,4a,4b,5,6,10b,11,12,12a-decahydrochrysen-1(2H)-one; 0.000027 mM for 2-[2-ethyl-3-hydroxy-17-oxoestra-1(10),2,4-trien-16-yl]-N-(pyridin-3-ylmethyl)acetamide; 0.000035 mM for (16beta)-2-chloro-16-fluoro-3-hydroxyestra-1(10),2,4-trien-17-one; 0.000037 mM for 2-[3-hydroxy-17-oxoestra-1(10),2,4-trien-16-yl]-N-(pyridin-3-ylmethyl)acetamide; 0.000052 mM for (4aS,4bR,10bS,12aS)-8-hydroxy-9-iodo-12a-methyl-3,4,4a,4b,5,6,10b,11,12,12a-decahydrochrysen-1(2H)-one; 0.000052 mM for (4aS,4bR,10bS,12aS)-9-bromo-8-hydroxy-12a-methyl-3,4,4a,4b,5,6,10b,11,12,12a-decahydrochrysen-1(2H)-one; 0.000052 mM for 5'-O-[9-[(16b,17b)-3,17-dihydroxyestra-1(10),2,4-trien-16-yl]nonanoyl]adenosine; 0.000077 mM for (4aS,4bR,10bS,12aS)-9-chloro-8-hydroxy-12a-methyl-3,4,4a,4b,5,6,10b,11,12,12a-decahydrochrysen-1(2H)-one; 0.000085 mM for (4aS,4bR,10bS,12aS)-8-hydroxy-9-methoxy-12a-methyl-3,4,4a,4b,5,6,10b,11,12,12a-decahydrochrysen-1(2H)-one; 0.000087 mM for (2R,4aS,4bR,10bS,12aS)-9-chloro-2-fluoro-8-hydroxy-12a-methyl-3,4,4a,4b,5,6,10b,11,12,12a-decahydrochrysen-1(2H)-one; 0.000101 mM for (16alpha)-2-chloro-16-fluoro-3-hydroxyestra-1(10),2,4-trien-17-one; 0.00011 mM for (16Z)-3-hydroxy-16-(hydroxymethylidene)estra-1(10),2,4-trien-17-one; 0.000126 mM for (2S,4aS,4bR,10bS,12aS)-9-chloro-2-fluoro-8-hydroxy-12a-methyl-3,4,4a,4b,5,6,10b,11,12,12a-decahydrochrysen-1(2H)-one; 0.00014 mM for 2-chloro-3-hydroxyestra-1(10),2,4-trien-17-one; 0.00016 mM for N-butyl-6-[[(6beta,17beta)-3,17-dihydroxyestra-1(10),2,4-trien-6-yl]sulfanyl]-N-methylhexanamide; 0.000165 mM for 2-[2-ethyl-3-hydroxy-17-oxoestra-1(10),2,4-trien-16-yl]-N-(pyridin-2-ylmethyl)acetamide; 0.000168 mM for 3-hydroxy-17-oxoestra-1(10),2,4-triene-2-carbonitrile; 0.00032 mM for (16beta)-16-(ethoxymethyl)-3-hydroxyestra-1(10),2,4-trien-17-one; 0.00051 mM for (17beta)-3,17-dihydroxy-N-(pyridin-3-ylmethyl)estra-1(10),2,4-triene-16-carboxamide; 0.00053 mM for (6aS)-8-(2-methoxyethyl)-6a-methyl-4b,5,6,6a,8,10,10a,10b,11,12-decahydronaphtho[2',1':4,5]indeno[1,2-c]pyrazol-2-ol; 0.0007 mM for (6aS)-3-ethyl-2-hydroxy-6a-methyl-N-(2-pyridin-3-ylethyl)-4b,5,6,6a,8,10,10a,10b,11,12-decahydronaphtho[2',1':4,5]indeno[1,2-c]pyrazole-9-carboxamide; 0.00073 mM for 3-[(6aS)-2-hydroxy-6a-methyl-4b,6,6a,10,10a,10b,11,12-octahydronaphtho[2',1':4,5]indeno[1,2-c]pyrazol-8(5H)-yl]propanenitrile; 0.00092 mM for methyl [(6aS)-2-hydroxy-6a-methyl-4b,6,6a,10,10a,10b,11,12-octahydronaphtho[2',1':4,5]indeno[1,2-c]pyrazol-8(5H)-yl]acetate; 0.00094 mM for 3-hydroxy-17-oxoestra-1(10),2,4-triene-16-carboxylic acid; 0.00095 mM for (6aS)-9-(hydroxymethyl)-6a-methyl-4b,5,6,6a,8,10,10a,10b,11,12-decahydronaphtho[2',1':4,5]indeno[1,2-c]pyrazol-2-ol; 0.0011 mM for 3-hydroxyestra-1(10),2,4-triene-16,17-dione 16-oxime; 0.00144 mM for (7alpha,17beta)-17-ethynyl-17-hydroxy-7-methylestr-4-en-3-one; 0.00185 mM for ethyl [(6aS)-2-hydroxy-6a-methyl-4b,5,6,6a,8,10,10a,10b,11,12-decahydronaphtho[2',1':4,5]indeno[1,2-c]pyrazol-9-yl]acetate; 0.0019 mM for (6Z,17E)-3-hydroxyestra-1(10),2,4-triene-6,17-dione dioxime; 0.00203 mM for (3alpha,7alpha,17beta)-17-ethynyl-7-methylestr-5(10)-ene-3,17-diol; 0.0021 mM for 16-cyano-2-methoxy-17-oxoestra-1(10),2,4-trien-3-yl sulfamate; 0.0022 mM for 3,3',4,4'-tetrahydroxy-7,7'-dimethyl-5,5'-bis(1-methylethyl)-2H,2'H-8,8'-binaphtho[1,8-bc]furan-2,2'-dione; 0.0043 mM for 2,2'-diimino-7,7'-dimethyl-5,5'-bis(1-methylethyl)-2H,2'H-8,8'-binaphtho[1,8-bc]furan-3,3',4,4'-tetrol; 0.00483 mM for (3beta,7alpha,17beta)-17-ethynyl-7-methylestr-5(10)-ene-3,17-diol; 0.0051 mM for 2-ethyl-17-oxo-16-[2-oxo-2-[(pyridin-3-ylmethyl)amino]ethyl]estra-1(10),2,4-trien-3-yl sulfamate
IC50: 0.01 mM for (16beta)-3-hydroxy-16-methyl-17-oxoestra-1(10),2,4-triene-16-carbonitrile; 0.01 mM for 16-cyano-17-oxoestra-1(10),2,4-trien-3-yl sulfamate
Localisation: cytosol
Source tissue: bone; breast; lymphocyte; ovary; placenta; prostate gland; uterine endometrium
Subunits: dimer (2 * 34500)
Molecular weight: 34500 Da (2 * 34500)
Names used: 17beta-HSD